acrylate (Homo sapiens): relations recorded in Recon X
These relations were computed from reaction records, so a cited paper may support only one of the underlying steps.

acrylate is produced from 3-(methylthio)propionate [PMID 479166].
acrylate is used to produce 3-(methylthio)propionate [PMID 479166].
acrylate reacts with methanethiol [PMID 479166].